# Cholesteryl oleate
KEGG compound C14641
Also called: Cholest-5-en-3-beta-yl oleate; Cholesteryl cis-9-octadecenoate

Properties:
- Formula: C45H78O2
- Exact mass: 650.6002
- Mol weight: 651.10

Classification:
- Lipids > ST  Sterol lipids > ST01 Sterols > ST0102 Steryl esters

Cross-references:
- CAS: 303-43-5
- PubChem: 17395641
- LIPIDMAPS: LMST01020003
- PDB-CCD: 2OB[PDBj]
- NIKKAJI: J193.711A
